Endothelial Nogo-B is a critical mediator of hypertension and vascular dysfunction through negative regulation of sphingolipid de novo biosynthesis
Nogo-B regulates endothelial sphingolipid homeostasis to control vascular function and blood pressure. Anna Cantalupo, et al. Nat Med. 2015 Sep;21(9):1028-1037. PMC4692717, Figure 6

Endothelial Nogo-B is a critical mediator of hypertension and vascular dysfunction through negative regulation of sphingolipid de novo biosynthesis. Endothelial-derived S1P has a crucial function in flow-mediated vasodilation through an autocrine S1P1-eNOS signaling axis. S1P is transported out of endothelial cells, where it activates S1P1-eNOS pathway in an autocrine fashion, leading to NO production and blood pressure regulation. Left, in the absence of Nogo-B, SPT activity is enhanced and endothelial cells produce increased amounts of S1P, resulting in increased flow-mediated vasodilation and decreased basal tone. Myriocin, a specific inhibitor of SPT, and W146, an S1P1 antagonist, reinstate the normal response to blood flow and pressure in Nogo-A/B-deficient resistance arteries. SEW2871, an agonist of S1P1, lowers blood pressure in hypertensive mice. Right, the lack of Nogo-B in smooth muscle cells leads to an increase in sphingolipid biosynthesis and ceramide levels, resulting in decreased myogenic tone. EC, endothelial cell.
